KwwB, Cytochrome P450 (MITE MITE0000251; uniprot UPI0024769448)

Cofactors: Heme, Fe
UniProt identifier found via RefSeq accession WP_280689238.1
Entry pending

Reaction 1: biaryl bond formation. Biaryl formation between Trp-C5 and Trp-N1 at the WxW motif; enzyme has promiscuous substrate specificity.
  CCC(C)C(NC(=O)C(CCCNC(=N)N)NC(=O)C(Cc1c[nH]cn1)NC(=O)C(CC(C)C)NC(=O)C(NC(=O)C(C)NC(=O)C(C)NC(=O)C(N)CCSC)C(C)C)C(=O)NC(CC(C)C)C(=O)NC(CC(N)=O)C(=O)NC(CCCNC(=N)N)C(=O)NC(CCCCN)C(=O)N1CCCC1C(=O)NC(C)C(=O)NC(CCCNC(=N)N)C(=O)NC(CC(N)=O)C(=O)NC(Cc1c[nH]c2ccccc12)C(=O)NC(Cc1ccccc1)C(=O)NC(Cc1c[nH]c2ccccc12)C(=O)NC(C(=O)O)C(C)C => CCC(C)C(NC(=O)C(CCCNC(=N)N)NC(=O)C(Cc1c[nH]cn1)NC(=O)C(CC(C)C)NC(=O)C(NC(=O)C(C)NC(=O)C(C)NC(=O)C(N)CCSC)C(C)C)C(=O)NC(CC(C)C)C(=O)NC(CC(N)=O)C(=O)NC(CCCNC(=N)N)C(=O)NC(CCCCN)C(=O)N1CCCC1C(=O)NC(C)C(=O)NC(CCCNC(=N)N)C(=O)NC(CC(N)=O)C(=O)NC1Cc2c[nH]c3ccc(cc23)-n2cc(c3ccccc32)CC(C(=O)NC(C(=O)O)C(C)C)NC(=O)C(Cc2ccccc2)NC1=O (KwwA precursor peptide sequence MAAVLHRILNRKPARNWFWV) [intermediate]
  reaction SMARTS: [#6:1]-[#6:2](-[#6:4](-[#7:6]-[#6:7](-[#6:18](-[#7:20]-[#6:21](-[#6:23](-[#7:25]-[#6:26](-[#6:37](-[#7:39]-[#6:40](-[#6:42](-[#8:44])=[#8:43])-[#6:41])=[#8:38])-[#6:27]-[#6:28]1:[#6:36]2:[#6:31](:[#6:32]:[#6:33]:[#6:34]:[#6:35]:2):[#7:30]:[#6:29]:1)=[#8:24])-[#6:22])=[#8:19])-[#6:8]-[#6:9]1:[#6:17]2:[#6:12](:[#6:13]:[#6:14]:[#6:15]:[#6:16]:2):[#7:11]:[#6:10]:1)=[#8:5])-[#7:3]>>[#6:1]-[#6:2](-[#6:4](-[#7:6]-[#6:7]1-[#6:18](-[#7:20]-[#6:21](-[#6:23](-[#7:25]-[#6:26](-[#6:37](-[#7:39]-[#6:40](-[#6:42](-[#8:44])=[#8:43])-[#6:41])=[#8:38])-[#6:27]-[#6:28]2:[#6:36]3:[#6:31](:[#6:32]:[#6:33]:[#6:34]:[#6:35]:3):[#7:30](-[#6:15]3:[#6:16]:[#6:17]4:[#6:12](:[#6:13]:[#6:14]:3):[#7:11]:[#6:10]:[#6:9]:4-[#6:8]-1):[#6:29]:2)=[#8:24])-[#6:22])=[#8:19])=[#8:5])-[#7:3]
  evidence: Heterologous expression, Site-directed mutagenesis; doi:10.1021/acs.orglett.5c04848
Reaction 2: cyclization, oxidation. KwwB catalyzes non-native biaryl cross-link between Tyr-C3 and Trp-N1 at the YxW motif
  CCC(C)C(NC(=O)C(CCCNC(=N)N)NC(=O)C(Cc1c[nH]cn1)NC(=O)C(CC(C)C)NC(=O)C(NC(=O)C(C)NC(=O)C(C)NC(=O)C(N)CCSC)C(C)C)C(=O)NC(CC(C)C)C(=O)NC(CC(N)=O)C(=O)NC(CCCNC(=N)N)C(=O)NC(CCCCN)C(=O)N1CCCC1C(=O)NC(C)C(=O)NC(CCCNC(=N)N)C(=O)NC(CC(N)=O)C(=O)NC(Cc1ccc(O)cc1)C(=O)NC(Cc1ccccc1)C(=O)NC(Cc1c[nH]c2ccccc12)C(=O)NC(C(=O)O)C(C)C => CCC(C)C(NC(=O)C(CCCNC(=N)N)NC(=O)C(Cc1c[nH]cn1)NC(=O)C(CC(C)C)NC(=O)C(NC(=O)C(C)NC(=O)C(C)NC(=O)C(N)CCSC)C(C)C)C(=O)NC(CC(C)C)C(=O)NC(CC(N)=O)C(=O)NC(CCCNC(=N)N)C(=O)NC(CCCCN)C(=O)N1CCCC1C(=O)NC(C)C(=O)NC(CCCNC(=N)N)C(=O)NC(CC(N)=O)C(=O)NC1Cc2ccc(O)c(c2)-n2cc(c3ccccc32)CC(C(=O)NC(C(=O)O)C(C)C)NC(=O)C(Cc2ccccc2)NC1=O [intermediate]
  reaction SMARTS: [#6:1]-[#6:2]-[#6:3](-[#6:5](-[#6:61](-[#7:63]-[#6:64](-[#6:69](-[#7:71]-[#6:72](-[#6:77](-[#7:79]-[#6:80](-[#6:88](-[#7:90]-[#6:91](-[#6:97](-[#7:99]1-[#6:103](-[#6:104](-[#7:106]-[#6:107](-[#6:109](-[#7:111]-[#6:112](-[#6:120](-[#7:122]-[#6:123](-[#6:128](-[#7:130]-[#6:131](-[#6:140](-[#7:142]-[#6:143](-[#6:151](-[#7:153]-[#6:154](-[#6:165](-[#7:167]-[#6:168](-[#6:172](-[#6:174])-[#6:173])-[#6:169](-[#8:171])=[#8:170])=[#8:166])-[#6:155]-[#6:156]2:[#6:164]3:[#6:159](:[#6:160]:[#6:161]:[#6:162]:[#6:163]:3):[#7:158]:[#6:157]:2)=[#8:152])-[#6:144]-[#6:145]2:[#6:150]:[#6:149]:[#6:148]:[#6:147]:[#6:146]:2)=[#8:141])-[#6:132]-[#6:133]2:[#6:139]:[#6:138]:[#6:136](-[#8:137]):[#6:135]:[#6:134]:2)=[#8:129])-[#6:124]-[#6:125](=[#8:127])-[#7:126])=[#8:121])-[#6:113]-[#6:114]-[#6:115]-[#7:116]-[#6:117](-[#7:119])=[#7:118])=[#8:110])-[#6:108])=[#8:105])-[#6:102]-[#6:101]-[#6:100]-1)=[#8:98])-[#6:92]-[#6:93]-[#6:94]-[#6:95]-[#7:96])=[#8:89])-[#6:81]-[#6:82]-[#6:83]-[#7:84]-[#6:85](-[#7:87])=[#7:86])=[#8:78])-[#6:73]-[#6:74](=[#8:76])-[#7:75])=[#8:70])-[#6:65]-[#6:66](-[#6:68])-[#6:67])=[#8:62])-[#7:6]-[#6:7](-[#6:9](-[#7:17]-[#6:18](-[#6:20](-[#7:27]-[#6:28](-[#6:30](-[#7:35]-[#6:36](-[#6:38](-[#6:58](-[#6:60])-[#6:59])-[#7:39]-[#6:40](-[#6:42](-[#7:44]-[#6:45](-[#6:47](-[#7:49]-[#6:50](-[#6:52](-[#6:54]-[#6:55]-[#16:56]-[#6:57])-[#7:53])=[#8:51])-[#6:48])=[#8:46])-[#6:43])=[#8:41])=[#8:37])-[#6:31]-[#6:32](-[#6:34])-[#6:33])=[#8:29])-[#6:21]-[#6:22]1:[#7:26]:[#6:25]:[#7:24]:[#6:23]:1)=[#8:19])-[#6:10]-[#6:11]-[#6:12]-[#7:13]-[#6:14](-[#7:16])=[#7:15])=[#8:8])-[#6:4]>>[#6:1]-[#6:2]-[#6:3](-[#6:5](-[#6:61](-[#7:63]-[#6:64](-[#6:69](-[#7:71]-[#6:72](-[#6:77](-[#7:79]-[#6:80](-[#6:88](-[#7:90]-[#6:91](-[#6:97](-[#7:99]1-[#6:103](-[#6:104](-[#7:106]-[#6:107](-[#6:109](-[#7:111]-[#6:112](-[#6:120](-[#7:122]-[#6:123](-[#6:128](-[#7:130]-[#6:131]2-[#6:140](-[#7:142]-[#6:143](-[#6:151](-[#7:153]-[#6:154](-[#6:165](-[#7:167]-[#6:168](-[#6:172](-[#6:173])-[#6:174])-[#6:169](-[#8:171])=[#8:170])=[#8:166])-[#6:155]-[#6:156]3:[#6:164]4:[#6:159](:[#6:160]:[#6:161]:[#6:162]:[#6:163]:4):[#7:158](-[#6:135]4:[#6:136](:[#6:138]:[#6:139]:[#6:133](:[#6:134]:4)-[#6:132]-2)-[#8:137]):[#6:157]:3)=[#8:152])-[#6:144]-[#6:145]2:[#6:150]:[#6:149]:[#6:148]:[#6:147]:[#6:146]:2)=[#8:141])=[#8:129])-[#6:124]-[#6:125](=[#8:127])-[#7:126])=[#8:121])-[#6:113]-[#6:114]-[#6:115]-[#7:116]-[#6:117](-[#7:119])=[#7:118])=[#8:110])-[#6:108])=[#8:105])-[#6:102]-[#6:101]-[#6:100]-1)=[#8:98])-[#6:92]-[#6:93]-[#6:94]-[#6:95]-[#7:96])=[#8:89])-[#6:81]-[#6:82]-[#6:83]-[#7:84]-[#6:85](-[#7:87])=[#7:86])=[#8:78])-[#6:73]-[#6:74](=[#8:76])-[#7:75])=[#8:70])-[#6:65]-[#6:66](-[#6:67])-[#6:68])=[#8:62])-[#7:6]-[#6:7](-[#6:9](-[#7:17]-[#6:18](-[#6:20](-[#7:27]-[#6:28](-[#6:30](-[#7:35]-[#6:36](-[#6:38](-[#6:58](-[#6:59])-[#6:60])-[#7:39]-[#6:40](-[#6:42](-[#7:44]-[#6:45](-[#6:47](-[#7:49]-[#6:50](-[#6:52](-[#6:54]-[#6:55]-[#16:56]-[#6:57])-[#7:53])=[#8:51])-[#6:48])=[#8:46])-[#6:43])=[#8:41])=[#8:37])-[#6:31]-[#6:32](-[#6:33])-[#6:34])=[#8:29])-[#6:21]-[#6:22]1:[#7:26]:[#6:25]:[#7:24]:[#6:23]:1)=[#8:19])-[#6:10]-[#6:11]-[#6:12]-[#7:13]-[#6:14](-[#7:16])=[#7:15])=[#8:8])-[#6:4]
  evidence: Heterologous expression, Site-directed mutagenesis; doi:10.1038/s41429-026-00961-9

References: doi:10.1021/acs.orglett.5c04848